A KEGG ortholog group

Name of this ortholog: Mesyanzhinovviridae DNA helicase
KEGG ortholog K26901
